Receptor: SLC2A5
Organism: Homo sapiens
Protein name: Solute carrier family 2, facilitated glucose transporter member 5

Ligands in cell-cell communication lists:
1. D-Fructose: listed by MEBOCOST; metabolite transporter